Caption: Signaling through the EP family of receptors. EP receptors belong to the family of GPCRs: (a) signaling through the EP1 receptor results in the activation of PKC and a higher concentration of intracellular Ca2+; (b) EP2 receptor signaling induces the production of cAMP and the activation of PKA; (c) EP3 is associated with different G proteins: depending on which Gα is associated with EP3, it can increase or decrease cAMP; and activate the Rho family ATPases; (d) EP4 and EP2 share the same pathway of PKA activation when PGE2 binds to them. Unlike EP2, signaling through EP4 also stimulates non-canonical activation of the PI3K/AKT and ERK pathways. Figure adapted from Lala et al., (2018) [].
Paper: Prostaglandin E2 Receptor 4 (EP4) as a Therapeutic Target to Impede Breast Cancer-Associated Angiogenesis and Lymphangiogenesis. Guillermo Antonio De Paz Linares, et al. Cancers (Basel). 2021 Mar;13(5):942. PMC7956318, Figure 5
Pathway figure: Signaling through the EP family of receptors
